Type: protein
Organism: Homo sapiens

Curated causal relations that act on it:
1. STK16 (Serine/threonine-protein kinase 16) acts, with unknown effect, on [this protein] by phosphorylation at Thr100 (AYEFTTLtTVPGVIR).
  Evidence (PMID 18184589; in vitro): It is therefore likely that MPSK1 regulates [this protein] function by either phosphorylation or through competition with other [this protein] binding partners.

Regulated entity: DRG1
Identifier: Q9Y295
Protein name: Developmentally-regulated GTP-binding protein 1